D-galactonate degradation in Salmonella newport (strain SL254)

Class: Carbohydrate acid metabolism

Sub-pathway: D-glyceraldehyde 3-phosphate and pyruvate from D-galactonate
Step 1 of 3: D-galactonate dehydratase, gene dgoD (SNSL254_A4112), UniProt B4SY97, EC 4.2.1.6
  D-galactonate = 2-dehydro-3-deoxy-D-galactonate + H2O [RHEA:18649]
  Cofactors: Mg(2+)
  Function: Catalyzes the dehydration of D-galactonate to 2-keto-3-deoxy-D-galactonate.
  Evidence for the pathway: by sequence model
